# ITGAL-ITGB2-ICAM1 complex

Organism: Homo sapiens
Source: CORUM
Cell line: COS1 cells
Purification: coimmunoprecipitation
Reference: PMID 16301335

LFA-1/ICAM-1 interaction is essential in support of inflammatory and specific T-cell regulated immune responses by mediating cell adhesion, leukocyte extravasation, migration, antigen presentation, formation of immunological synapse, and augmentation of T-cell receptor signaling. The increase of ICAM-1 expression levels in conjunctival epithelial cells and acinar cells was observed in animal models and patients diagnosed with dry eye. (PMID: 24900456)

Subunits (3):
- ICAM1 (intercellular adhesion molecule 1): Intercellular adhesion molecule 1
- ITGAL (integrin subunit alpha L): Integrin alpha-L
- ITGB2 (integrin subunit beta 2): Integrin beta-2

Synonyms: LFA-1-ICAM-1 complex
Functions: cell adhesion; integrin-mediated signaling pathway; integrin complex
Drugs: It has been hypothesized that small molecule LFA-1/ICAM-1 antagonists could be an effective topical treatment for dry eye. A potent tetrahydroisoquinoline (THIQ)-derived LFA-1/ICAM-1 antagonist (SAR 1118) (lifitegrast) and its development as an ophthalmic solution for treating dry eye was described (PMID:24900456).
